2-deoxy-D-ribose 1-phosphate degradation in Geobacillus stearothermophilus (Bacillus stearothermophilus)

Class: Carbohydrate degradation

Sub-pathway: D-glyceraldehyde 3-phosphate and acetaldehyde from 2-deoxy-alpha-D-ribose 1-phosphate
Step 1 of 2: Phosphopentomutase, gene deoB, UniProt O24821, EC 5.4.2.7
  2-deoxy-alpha-D-ribose 1-phosphate = 2-deoxy-D-ribose 5-phosphate [RHEA:27658]
  alpha-D-ribose 1-phosphate = D-ribose 5-phosphate [RHEA:18793]
  Cofactors: Mn(2+)
  Location: Cytoplasm
  Evidence for the pathway: by sequence model
